Relations of Homo sapiens icosatetraenoic acid in Recon X, through Pathway Commons
The pairs below are inferred automatically from reactions and complexes. Any citations are for those, not for the pair itself.

icosatetraenoic acid is produced from adenosine 5'-monophosphate [PMID 15292367].
icosatetraenoic acid is used to produce adenosine 5'-monophosphate [PMID 15292367].
icosatetraenoic acid reacts with coenzyme A(4-) [PMID 15292367].